Egflam (MGI:MGI:2146149)
Organism: Mus musculus
Type: Gene Ontology causal activity model

Annotated activities:
- Egflam has glycosaminoglycan binding [PMID 18757743]
- Egflam acts causally upstream of or within extracellular matrix organization [PMID 18757743]
- Egflam acts causally upstream of or within positive regulation of cell-substrate adhesion [PMID 18757743]
Other statements:
- Egflam (located in basement membrane) [PMID 18757743]
- Egflam (located in extracellular matrix) [PMID 18757743]
- Egflam (located in interstitial matrix (part of cartilage)) [PMID 18757743]